L-tryptophan biosynthesis in Saccharolobus solfataricus (strain ATCC 35092 / DSM 1617 / JCM 11322 / P2) (Sulfolobus solfataricus)

Class: Amino-acid biosynthesis

Sub-pathway: L-tryptophan from chorismate
Step 1 of 5: Anthranilate synthase component 1, gene trpE (SSO0893), UniProt Q06128, EC 4.1.3.27
  chorismate + L-glutamine = anthranilate + pyruvate + L-glutamate + H(+) [RHEA:21732]
  Cofactors: Mg(2+)
  Regulation: Cooperatively feedback inhibited by tryptophan.
Step 1 of 5: Anthranilate synthase component 2, gene trpG (SSO0894), UniProt Q06129, EC 4.1.3.27
  chorismate + L-glutamine = anthranilate + pyruvate + L-glutamate + H(+) [RHEA:21732]
Step 2 of 5: Anthranilate phosphoribosyltransferase, gene trpD (SSO0890), UniProt P50384, EC 2.4.2.18
  N-(5-phospho-beta-D-ribosyl)anthranilate + diphosphate = 5-phospho-alpha-D-ribose 1-diphosphate + anthranilate [RHEA:11768] PMID:11298741
  Cofactors: Mg(2+)
  Function: Catalyzes the transfer of the phosphoribosyl group of 5-phosphorylribose-1-pyrophosphate (PRPP) to anthranilate to yield N-(5'-phosphoribosyl)-anthranilate (PRA).
  Evidence for the pathway: by sequence model
Step 3 of 5: N-(5'-phosphoribosyl)anthranilate isomerase, gene trpF (SSO0892), UniProt P50386, EC 5.3.1.24
  N-(5-phospho-beta-D-ribosyl)anthranilate = 1-(2-carboxyphenylamino)-1-deoxy-D-ribulose 5-phosphate [RHEA:21540]
Step 4 of 5: Indole-3-glycerol phosphate synthase, gene trpC (SSO0895), UniProt Q06121, EC 4.1.1.48
  1-(2-carboxyphenylamino)-1-deoxy-D-ribulose 5-phosphate + H(+) = (1S,2R)-1-C-(indol-3-yl)glycerol 3-phosphate + CO2 + H2O [RHEA:23476]
Step 5 of 5: Tryptophan synthase alpha chain, gene trpA (SSO0889), UniProt P50382, EC 4.2.1.20
  (1S,2R)-1-C-(indol-3-yl)glycerol 3-phosphate + L-serine = D-glyceraldehyde 3-phosphate + L-tryptophan + H2O [RHEA:10532]
  Function: The alpha subunit is responsible for the aldol cleavage of indoleglycerol phosphate to indole and glyceraldehyde 3-phosphate.
  Evidence for the pathway: by sequence model
Step 5 of 5: Tryptophan synthase beta chain 1, gene trpB1 (SSO0888), UniProt P50383, EC 4.2.1.20
  (1S,2R)-1-C-(indol-3-yl)glycerol 3-phosphate + L-serine = D-glyceraldehyde 3-phosphate + L-tryptophan + H2O [RHEA:10532]
  Cofactors: pyridoxal 5'-phosphate
  Function: The beta subunit is responsible for the synthesis of L-tryptophan from indole and L-serine.
Step 5 of 5: Tryptophan synthase beta chain 2, gene trpB2 (SSO1145), UniProt Q97TX6, EC 4.2.1.20
  (1S,2R)-1-C-(indol-3-yl)glycerol 3-phosphate + L-serine = D-glyceraldehyde 3-phosphate + L-tryptophan + H2O [RHEA:10532]
  Cofactors: pyridoxal 5'-phosphate
  Function: The beta subunit is responsible for the synthesis of L-tryptophan from indole and L-serine.
